UROD: pathway-derived functional interactions
Reactome functional interaction network. Organism: Homo sapiens.

UROD is functionally linked, without direction, to [predicted, same reaction] HMBS.
UROD is functionally linked, without direction, to [same reaction] ALAS1, CPOX, UROS.